iECED1_1282: Inorganic Ion Transport and Metabolism
Organism: Escherichia coli ED1a
117 reactions and 78 genes.

1. Silver transport out via proton antiport
   Silver [cytosol] + H+ [extracellular space] → Silver [extracellular space] + H+ [cytosol]
   Genes: cusC [ECED1_0564] and cusF [ECED1_0565] and cusB [ECED1_0566] and cusA [ECED1_0567]

2. Aerobactin reductase
   2 Aerobactin + FADH2 → 2 Aerobactin minus Fe3 + FAD + 2 Fe2+ + 2 H+  (cytosol)

3. Aerobactin secretion (to periplasm)
   Aerobactin minus Fe3 [cytosol] + H+ [periplasm] → Aerobactin minus Fe3 [periplasm] + H+ [cytosol]

4. Iron (Fe+2) transport out via proton antiport (periplasm)
   Fe2+ [cytosol] + H+ [periplasm] → Fe2+ [periplasm] + H+ [cytosol]
   Genes: fieF [ECED1_4617]

5. Iron (II) transport via ABC system (periplasm)
   ATP [cytosol] + Fe2+ [periplasm] + H2O [cytosol] → ADP [cytosol] + Fe2+ [cytosol] + H+ [cytosol] + Phosphate [cytosol]
   Genes: feoB [ECED1_4069]

6. Iron (II) transport in via proton symport (periplasm)
   Fe2+ [periplasm] + H+ [periplasm] → Fe2+ [cytosol] + H+ [cytosol]
   Genes: mntH [ECED1_2838]

7. Iron (+2) transport in via permease (no H+)
   Fe2+ [periplasm] → Fe2+ [cytosol]
   Genes: ygiE [ECED1_3708]

8. Ferroxidase, EC 1.16.3.1
   4 Fe2+ + 4 H+ + O2 → 4 Iron (Fe3+) + 2 H2O  (periplasm)
   Genes: cueO [ECED1_0127]

9. Iron (III) transport via ABC system (periplasm to cytoplasm), EC 3.6.3.30
   ATP [cytosol] + Iron (Fe3+) [periplasm] + H2O [cytosol] → ADP [cytosol] + Iron (Fe3+) [cytosol] + H+ [cytosol] + Phosphate [cytosol]

10. Aerobactin reductase
   2 Aerobactin + Reduced FMN → 2 Aerobactin minus Fe3 + 2 Fe2+ + FMN + 2 H+  (cytosol)

11. Aerobactin reductase
   2 Aerobactin + Reduced riboflavin → 2 Aerobactin minus Fe3 + 2 Fe2+ + 2 H+ + Riboflavin  (cytosol)

12. Aerobactin Fe-loading reaction (spontaneous)
   Aerobactin minus Fe3 + Iron (Fe3+) → Aerobactin  (extracellular space)
   Genes: none (spontaneous)

13. Calcium (Ca+2) transport out via proton antiport (periplasm)
   Calcium [cytosol] + H+ [periplasm] → Calcium [periplasm] + H+ [cytosol]
   Genes: chaA [ECED1_1365]

14. Calcium / sodium antiporter (1:1)
   Calcium [cytosol] + Sodium [periplasm] ⇌ Calcium [periplasm] + Sodium [cytosol]
   Genes: yrbG [ECED1_3854]

15. Chloride transport out via proton antiport (2:1) (periplasm)
   2 Chloride [periplasm] + H+ [cytosol] → 2 Chloride [cytosol] + H+ [periplasm]
   Genes: clcA [ECED1_0161] or clcB [ECED1_1761]

16. Coprogen(Fe(III)) reductase
   2 Coprogen + FADH2 → 2 Coprogen unloaded (no Fe(III)) + FAD + 2 Fe2+ + 2 H+  (cytosol)

17. Coprogen unloaded secretion
   Coprogen unloaded (no Fe(III)) [cytosol] + H+ [periplasm] → Coprogen unloaded (no Fe(III)) [periplasm] + H+ [cytosol]

18. Coprogen unloaded secretion (extracellular)
   Coprogen unloaded (no Fe(III)) [periplasm] + H+ [periplasm] → Coprogen unloaded (no Fe(III)) [extracellular space] + H+ [cytosol]

19. Coprogen Fe-loading reaction (spontaneaous)
   Coprogen unloaded (no Fe(III)) + Iron (Fe3+) → Coprogen  (extracellular space)
   Genes: none (spontaneous)

20. Coprogen(Fe(III)) reductase
   2 Coprogen + Reduced FMN → 2 Coprogen unloaded (no Fe(III)) + 2 Fe2+ + FMN + 2 H+  (cytosol)

21. Coprogen(Fe(III)) reductase
   2 Coprogen + Reduced riboflavin → 2 Coprogen unloaded (no Fe(III)) + 2 Fe2+ + 2 H+ + Riboflavin  (cytosol)

22. Copper (Cu +1) ABC transporter (periplasm), EC 3.6.3.54
   ATP [cytosol] + Cu+ [cytosol] + H2O [cytosol] → ADP [cytosol] + Cu+ [periplasm] + H+ [cytosol] + Phosphate [cytosol]
   Genes: copA [ECED1_0510]

23. Cuprous Oxidase (Cu+1), EC 1.16.3
   4 Cu+ + 4 H+ + O2 → 4 Copper + 2 H2O  (periplasm)
   Genes: cueO [ECED1_0127]

24. Copper transport in via permease (no H+)
   Copper [periplasm] → Copper [cytosol]
   Genes: ygiE [ECED1_3708]

25. Copper (Cu+2) ABC transporter (periplasm), EC 3.6.3.4
   ATP [cytosol] + Copper [cytosol] + H2O [cytosol] → ADP [cytosol] + Copper [periplasm] + H+ [cytosol] + Phosphate [cytosol]
   Genes: zntA [ECED1_4142]

26. Cyanide sulfurtransferase (periplasmic), EC 2.8.1.1
   Hydrogen cyanide + Thiosulfate → H+ + Sulfite + Thiocyanate  (periplasm)
   Genes: pspE [ECED1_1516]

27. FMNH2-dependent monooxygenase, EC 1.14.14.5
   Reduced FMN + Isethionic acid + O2 → FMN + Glycolaldehyde + H2O + H+ + Sulfite  (cytosol)
   Genes: ssuD [ECED1_0965]

28. FMNH2-dependent monooxygenase (methanesulfonate), EC 1.14.14.34, 1.14.14.5
   Reduced FMN + Methanesulfonate + O2 → Formaldehyde + FMN + H2O + H+ + Sulfite  (cytosol)
   Genes: ssuD [ECED1_0965]

29. FMNH2-dependent monooxygenase (ethanesulfonate)
   Ethanesulfonate + Reduced FMN + O2 → Acetaldehyde + FMN + H2O + H+ + Sulfite  (cytosol)
   Genes: ssuD [ECED1_0965]

30. FMNH2-dependent monooxygenase (butanesulfonate), EC 1.14.14.5
   Butanesulfonate + Reduced FMN + O2 → Butanal + FMN + H2O + H+ + Sulfite  (cytosol)
   Genes: ssuD [ECED1_0965]

31. FMNH2-dependent monooxygenase (sulfoacetate)
   Reduced FMN + O2 + Sulfoacetate → FMN + Glyoxylate + H2O + H+ + Sulfite  (cytosol)
   Genes: ssuD [ECED1_0965]

32. Iron transport from ferric-dicitrate via ABC system (periplasm)
   ATP [cytosol] + Fe(III)dicitrate [periplasm] + H2O [cytosol] → ADP [cytosol] + 2 Citrate [cytosol] + Iron (Fe3+) [cytosol] + H+ [cytosol] + Phosphate [cytosol]
   Genes: fecB [ECED1_5155] and fecC [ECED1_5154] and fecD [ECED1_5153] and fecE [ECED1_5151]

33. Ferric 2,3-dihydroxybenzoylserine transport via ABC system (periplasm)
   ATP [cytosol] + Ferric 2,3-dihydroxybenzoylserine [periplasm] + H2O [cytosol] → ADP [cytosol] + Ferric 2,3-dihydroxybenzoylserine [cytosol] + H+ [cytosol] + Phosphate [cytosol]
   Genes: fepB [ECED1_0589] and fepC [ECED1_0585] and fepD [ECED1_0587] and fepG [ECED1_0586]

34. Release of Fe(III) from ferric 2,3-dihydroxybenzoylserine
   Ferric 2,3-dihydroxybenzoylserine → 2,3-dihydroxybenzoylserine + Iron (Fe3+)  (cytosol)

35. Ferric-dicitrate transport via ABC system (periplasm)
   ATP [cytosol] + Fe(III)hydroxamate [periplasm] + H2O [cytosol] → ADP [cytosol] + Fe(III)hydroxamate [cytosol] + H+ [cytosol] + Phosphate [cytosol]
   Genes: fhuB [ECED1_0159] and fhuC [ECED1_0157] and fhuD [ECED1_0158]

36. Fe(III)hydroxamate reductase
   FADH2 + 2 Fe(III)hydroxamate → FAD + 2 Fe2+ + 2 Fe(III)hydoxamate, unloaded + 2 H+  (cytosol)

37. Fe(III)hydroxamate unloaded secretion
   Fe(III)hydoxamate, unloaded [cytosol] + H+ [periplasm] → Fe(III)hydoxamate, unloaded [periplasm] + H+ [cytosol]

38. Fe(III)hydroxamate unloaded secretion (extracellular)
   Fe(III)hydoxamate, unloaded [periplasm] + H+ [periplasm] → Fe(III)hydoxamate, unloaded [extracellular space] + H+ [cytosol]

39. Fe(III) hydroxamate Fe-loading reaction (spontaneaous)
   Iron (Fe3+) + Fe(III)hydoxamate, unloaded → Fe(III)hydroxamate  (extracellular space)
   Genes: none (spontaneous)

40. Fe(III)hydroxamate reductase
   2 Fe(III)hydroxamate + Reduced FMN → 2 Fe2+ + 2 Fe(III)hydoxamate, unloaded + FMN + 2 H+  (cytosol)

41. Fe(III)hydroxamate reductase
   2 Fe(III)hydroxamate + Reduced riboflavin → 2 Fe2+ + 2 Fe(III)hydoxamate, unloaded + 2 H+ + Riboflavin  (cytosol)

42. Ferrichrome transport via ABC system (periplasm), EC 3.6.3.34
   ATP [cytosol] + Ferrichrome [periplasm] + H2O [cytosol] → ADP [cytosol] + Ferrichrome [cytosol] + H+ [cytosol] + Phosphate [cytosol]
   Genes: fhuB [ECED1_0159] and fhuC [ECED1_0157] and fhuD [ECED1_0158]

43. Ferrichrome reductase
   FADH2 + 2 Ferrichrome → FAD + 2 Fe2+ + 2 Ferrichrome minus Fe(III) + 2 H+  (cytosol)

44. Ferrichrome (minus Fe) secretion (to periplasm)
   Ferrichrome minus Fe(III) [cytosol] + H+ [periplasm] → Ferrichrome minus Fe(III) [periplasm] + H+ [cytosol]

45. Ferrichrome (minus Fe) secretion (to extracellular)
   Ferrichrome minus Fe(III) [periplasm] + H+ [periplasm] → Ferrichrome minus Fe(III) [extracellular space] + H+ [cytosol]

46. Ferrichrome Fe(III)-loading reaction (spontaneous)
   Iron (Fe3+) + Ferrichrome minus Fe(III) → Ferrichrome  (extracellular space)
   Genes: none (spontaneous)

47. Ferrichrome reductase
   2 Ferrichrome + Reduced FMN → 2 Fe2+ + 2 Ferrichrome minus Fe(III) + FMN + 2 H+  (cytosol)

48. Ferrichrome reductase
   2 Ferrichrome + Reduced riboflavin → 2 Fe2+ + 2 Ferrichrome minus Fe(III) + 2 H+ + Riboflavin  (cytosol)

49. Fe-enterobactin transport via ABC system (periplasm), EC 3.6.3.34
   ATP [cytosol] + Fe-enterobactin [periplasm] + H2O [cytosol] → ADP [cytosol] + Fe-enterobactin [cytosol] + H+ [cytosol] + Phosphate [cytosol]
   Genes: fepB [ECED1_0589] and fepC [ECED1_0585] and fepD [ECED1_0587] and fepG [ECED1_0586]

50. Enterochelin Esterase (Fe containing)
   Fe-enterobactin + 3 H2O → 3 2,3-dihydroxybenzoylserine + Iron (Fe3+) + 3 H+  (cytosol)
   Genes: fes [ECED1_0580]

51. Fe-enterobactin reduction (Fe(III)-unloading)
   FADH2 + 2 Fe-enterobactin → 2 Enterochelin + FAD + 2 Fe2+ + 2 H+  (cytosol)

52. Enterochelin Esterase, EC 3.1.1
   Enterochelin + 3 H2O → 3 2,3-dihydroxybenzoylserine + 3 H+  (cytosol)
   Genes: fes [ECED1_0580]

53. Enterobactin hydrolase
   Enterochelin + H2O → 2-3-dihydroxybenzoylserine trimer  (cytosol)
   Genes: fes [ECED1_0580]

54. Fe-enterobactin reduction (Fe(III)-unloading)
   2 Fe-enterobactin + Reduced FMN → 2 Enterochelin + 2 Fe2+ + FMN + 2 H+  (cytosol)

55. Fe-enterobactin reduction (Fe(III)-unloading)
   2 Fe-enterobactin + Reduced riboflavin → 2 Enterochelin + 2 Fe2+ + 2 H+ + Riboflavin  (cytosol)

56. Enterochelin transport (secretion periplasm)
   Enterochelin [periplasm] + H+ [periplasm] → Enterochelin [extracellular space] + H+ [cytosol]
   Genes: tolC [ECED1_3701]

57. Enterobactin Fe(III) binding (spontaneous)
   Enterochelin + Iron (Fe3+) → Fe-enterobactin  (extracellular space)
   Genes: none (spontaneous)

58. Ferroxamine transport via ABC system (periplasm)
   ATP [cytosol] + Generic ferrioxamine-Fe-III [periplasm] + H2O [cytosol] → ADP [cytosol] + Generic ferrioxamine-Fe-III [cytosol] + H+ [cytosol] + Phosphate [cytosol]
   Genes: fhuB [ECED1_0159] and fhuC [ECED1_0157] and fhuD [ECED1_0158]

59. Ferroxamine reductase
   FADH2 + 2 Generic ferrioxamine-Fe-III → FAD + 2 Fe2+ + 2 Ferroxamine minus Fe(3) + 2 H+  (cytosol)
   Genes: fhuF [ECED1_5237]

60. Ferroxamine (minus Fe3) secretion (to periplasm)
   Ferroxamine minus Fe(3) [cytosol] + H+ [periplasm] → Ferroxamine minus Fe(3) [periplasm] + H+ [cytosol]

61. Ferroxamine (minus Fe3) secretion (to extracellular)
   Ferroxamine minus Fe(3) [periplasm] + H+ [periplasm] → Ferroxamine minus Fe(3) [extracellular space] + H+ [cytosol]

62. Ferroxamine Fe3-loading reaction (spontaneous)
   Iron (Fe3+) + Ferroxamine minus Fe(3) → Generic ferrioxamine-Fe-III  (extracellular space)
   Genes: none (spontaneous)

63. Ferroxamine reductase
   2 Generic ferrioxamine-Fe-III + Reduced FMN → 2 Fe2+ + 2 Ferroxamine minus Fe(3) + FMN + 2 H+  (cytosol)
   Genes: fhuF [ECED1_5237]

64. Ferroxamine reductase
   2 Generic ferrioxamine-Fe-III + Reduced riboflavin → 2 Fe2+ + 2 Ferroxamine minus Fe(3) + 2 H+ + Riboflavin  (cytosol)
   Genes: fhuF [ECED1_5237]

65. Mercury (Hg+2) ABC transporter (periplasm)
   ATP [cytosol] + H2O [cytosol] + Mercury charged 2 [cytosol] → ADP [cytosol] + H+ [cytosol] + Mercury charged 2 [periplasm] + Phosphate [cytosol]
   Genes: zntA [ECED1_4142]

66. Mercury (Hg+2) transport out via proton antiport (periplasm)
   H+ [periplasm] + Mercury charged 2 [cytosol] → H+ [cytosol] + Mercury charged 2 [periplasm]
   Genes: fieF [ECED1_4617]

67. Hydrogen sulfide oxidation
   Hydrogen sulfide + 2 O2 → 2 H+ + Sulfate  (cytosol)

68. Magnesium (Mg+2) transport in/out via proton antiport (periplasm)
   2 H+ [cytosol] + Magnesium [periplasm] ⇌ 2 H+ [periplasm] + Magnesium [cytosol]

69. Magnesium (+2) transport in via diffusion
   Magnesium [periplasm] → Magnesium [cytosol]
   Genes: corA [ECED1_4501]

70. Magnesium (Mg+2) ABC transporter (ubtake, periplasm), EC 3.6.3.2
   ATP [cytosol] + H2O [cytosol] + Magnesium [periplasm] → ADP [cytosol] + H+ [cytosol] + Magnesium [cytosol] + Phosphate [cytosol]
   Genes: mgtA [ECED1_5097]

71. Molybdate transport via ABC system (periplasm), EC 3.6.3.29
   ATP [cytosol] + H2O [cytosol] + Molybdate [periplasm] → ADP [cytosol] + H+ [cytosol] + Molybdate [cytosol] + Phosphate [cytosol]
   Genes: (modA [ECED1_0725] and modB [ECED1_0726] and modC [ECED1_0727]) or (cysA [ECED1_2865] and cysU [ECED1_2867] and cysW [ECED1_2866] and sbp [ECED1_4619]) or (cysA [ECED1_2865] and cysP [ECED1_2868] and cysU [ECED1_2867] and cysW [ECED1_2866])

72. Sodium proton antiporter (H:NA is 2) (periplasm)
   2 H+ [periplasm] + Sodium [cytosol] → 2 H+ [cytosol] + Sodium [periplasm]
   Genes: nhaA [ECED1_0018]

73. Sodium transport out via proton antiport (cytoplasm to periplasm)
   H+ [periplasm] + Sodium [cytosol] → H+ [cytosol] + Sodium [periplasm]
   Genes: cmr [ECED1_0806] or chaA [ECED1_1365]

74. Ammonia reversible transport (periplasm)
   Ammonium [periplasm] ⇌ Ammonium [cytosol]
   Genes: amtB [ECED1_0475] (can also be spontaneous)

75. Nitrious oxide transport (diffusion)
   Nitrous oxide [periplasm] ⇌ Nitrous oxide [cytosol]
   Genes: none (spontaneous)

76. Sodium proton antiporter (H:NA is 1.5) (periplasm)
   3 H+ [periplasm] + 2 Sodium [cytosol] → 3 H+ [cytosol] + 2 Sodium [periplasm]
   Genes: nhaB [ECED1_1328]

77. NO transport (diffusion)
   Nitric oxide [periplasm] ⇌ Nitric oxide [cytosol]
   Genes: none (spontaneous)

78. O2 transport via diffusion (periplasm)
   O2 [periplasm] ⇌ O2 [cytosol]
   Genes: none (spontaneous)

79. Phosphate reversible transport via symport (periplasm)
   H+ [periplasm] + Phosphate [periplasm] ⇌ H+ [cytosol] + Phosphate [cytosol]
   Genes: pitB [ECED1_3637]

80. Phosphate transport via ABC system (uptake, periplasm), EC 3.6.3.27
   ATP [cytosol] + H2O [cytosol] + Phosphate [periplasm] → ADP [cytosol] + H+ [cytosol] + 2 Phosphate [cytosol]
   Genes: pstA [ECED1_4416] and pstB [ECED1_4415] and pstC [ECED1_4417] and pstS [ECED1_4418]

81. Selenate transport via proton symport (periplasm)
   2 H+ [periplasm] + Selenate [periplasm] → 2 H+ [cytosol] + Selenate [cytosol]
   Genes: cysA [ECED1_2865] and cysP [ECED1_2868] and cysU [ECED1_2867] and cysW [ECED1_2866]

82. Selenite transport via proton symport (periplasm)
   H+ [periplasm] + Selenite [periplasm] → H+ [cytosol] + Selenite [cytosol]
   Genes: cysA [ECED1_2865] and cysP [ECED1_2868] and cysU [ECED1_2867] and cysW [ECED1_2866]

83. Selenate glutathione reductase
   4 Reduced glutathione + 2 H+ + Selenite → Selenodiglutathione + Oxidized glutathione + 3 H2O  (cytosol)

84. Selenate glutathione reductase II
   Selenodiglutathione + H+ + NADPH → Glutathiolselenolate + Reduced glutathione + NADP+  (cytosol)

85. Selenate glutathione reductase III
   Glutathiolselenolate + NADPH → Reduced glutathione + NADP+ + Selenide  (cytosol)

86. Arsenate reductase, EC 1.20.4.1
   Arsenate + 2 Reduced glutathione → Arsenite + Oxidized glutathione + H2O  (cytosol)
   Genes: arsC [ECED1_4172] and grxB [ECED1_1208]

87. Sulfate transport via ABC system (periplasm), EC 3.6.3.25
   ATP [cytosol] + H2O [cytosol] + Sulfate [periplasm] → ADP [cytosol] + H+ [cytosol] + Phosphate [cytosol] + Sulfate [cytosol]
   Genes: (cysA [ECED1_2865] and cysP [ECED1_2868] and cysU [ECED1_2867] and cysW [ECED1_2866]) or (modA [ECED1_0725] and modB [ECED1_0726] and modC [ECED1_0727]) or (cysA [ECED1_2865] and cysU [ECED1_2867] and cysW [ECED1_2866] and sbp [ECED1_4619])

88. SO2 transport via diffusion (periplasm)
   Sulfur dioxide [periplasm] ⇌ Sulfur dioxide [cytosol]
   Genes: none (spontaneous)

89. Sulfate transport in via proton symport (periplasm to cytoplasm)
   H+ [periplasm] + Sulfate [periplasm] → H+ [cytosol] + Sulfate [cytosol]
   Genes: ychM [ECED1_1354]

90. Thiosulfate transport via ABC system (periplasm), EC 3.6.3.25
   ATP [cytosol] + H2O [cytosol] + Thiosulfate [periplasm] → ADP [cytosol] + H+ [cytosol] + Phosphate [cytosol] + Thiosulfate [cytosol]
   Genes: (cysA [ECED1_2865] and cysP [ECED1_2868] and cysU [ECED1_2867] and cysW [ECED1_2866]) or (cysA [ECED1_2865] and cysU [ECED1_2867] and cysW [ECED1_2866] and sbp [ECED1_4619])

91. Tungstate transport via ABC system (periplasm), EC 3.6.3.55
   ATP [cytosol] + H2O [cytosol] + Tungstate [periplasm] → ADP [cytosol] + H+ [cytosol] + Phosphate [cytosol] + Tungstate [cytosol]
   Genes: modA [ECED1_0725] and modB [ECED1_0726] and modC [ECED1_0727]

92. Salmochelin S4 Fe III binding spontaneous
   Iron (Fe3+) + Salmochelin-S4 → Salmochelin-S4-Fe-III  (extracellular space)
   Genes: none (spontaneous)

93. Salmochelin S4 Fe III transport via ABC system periplasm
   ATP [cytosol] + H2O [cytosol] + Salmochelin-S4-Fe-III [periplasm] → ADP [cytosol] + H+ [cytosol] + Phosphate [cytosol] + Salmochelin-S4-Fe-III [cytosol]
   Genes: fepB [ECED1_0589] and fepC [ECED1_0585] and fepD [ECED1_0587] and fepG [ECED1_0586]

94. Salmochelin s2 Fe III sequestration
   Iron (Fe3+) + Salmochelin-S2 → Salmochelin-S2-Fe-III  (extracellular space)
   Genes: none (spontaneous)

95. Salmochelin s2 Fe III transport via ABC system periplasm
   ATP [cytosol] + H2O [cytosol] + Salmochelin-S2-Fe-III [periplasm] → ADP [cytosol] + H+ [cytosol] + Phosphate [cytosol] + Salmochelin-S2-Fe-III [cytosol]
   Genes: fepB [ECED1_0589] and fepC [ECED1_0585] and fepD [ECED1_0587] and fepG [ECED1_0586]

96. Cobalt (Co+2) ABC transporter (periplasm)
   ATP [cytosol] + Co2+ [cytosol] + H2O [cytosol] → ADP [cytosol] + Co2+ [periplasm] + H+ [cytosol] + Phosphate [cytosol]
   Genes: zntA [ECED1_4142]

97. Cobalt transport in via permease (no H+)
   Co2+ [periplasm] → Co2+ [cytosol]
   Genes: ygiE [ECED1_3708] or corA [ECED1_4501]

98. Cobalt (Co+2) transport out via proton antiport (periplasm)
   Co2+ [cytosol] + H+ [periplasm] → Co2+ [periplasm] + H+ [cytosol]
   Genes: zitB [ECED1_0713] or fieF [ECED1_4617]

99. Cadmium (Cd+2) ABC transporter (periplasm), EC 3.6.3.46, 3.6.3.3
   ATP [cytosol] + Cadmium [cytosol] + H2O [cytosol] → ADP [cytosol] + Cadmium [periplasm] + H+ [cytosol] + Phosphate [cytosol]
   Genes: zntA [ECED1_4142]

100. Cadmium (+2) transport in via permease (no H+)
   Cadmium [periplasm] → Cadmium [cytosol]
   Genes: ygiE [ECED1_3708]

101. Cadmium (Cd+2) transport out via proton antiport (periplasm)
   Cadmium [cytosol] + H+ [periplasm] → Cadmium [periplasm] + H+ [cytosol]
   Genes: fieF [ECED1_4617] or zitB [ECED1_0713]

102. Potassium ABC transporter (periplasm), EC 3.6.3.10, 3.6.3.12
   ATP [cytosol] + H2O [cytosol] + Potassium [periplasm] → ADP [cytosol] + H+ [cytosol] + Potassium [cytosol] + Phosphate [cytosol]
   Genes: kdpA [ECED1_0677] and kdpB [ECED1_0676] and kdpC [ECED1_0675]

103. Potassium transport out via proton antiport (periplasm)
   H+ [periplasm] + Potassium [cytosol] → H+ [cytosol] + Potassium [periplasm]
   Genes: chaA [ECED1_1365] or cmr [ECED1_0806] or kefB [ECED1_4012] or kefC [ECED1_0046]

104. Potassium transport in via proton symport (periplasm)
   H+ [periplasm] + Potassium [periplasm] → H+ [cytosol] + Potassium [cytosol]
   Genes: (sapD [ECED1_1506] and trkA [ECED1_3953] and trkH [ECED1_4551]) or kch [ECED1_1403] or trkD [ECED1_4437]

105. Manganese (Mn+2) transport out via proton antiport (periplasm)
   H+ [periplasm] + Manganese [cytosol] → H+ [cytosol] + Manganese [periplasm]
   Genes: fieF [ECED1_4617] or zitB [ECED1_0713]

106. Manganese transport in via permease (no H+)
   Manganese [periplasm] → Manganese [cytosol]
   Genes: ygiE [ECED1_3708]

107. Manganese Mn2 transport via ABC system periplasm, EC 3.6.3.35
   ATP [cytosol] + H2O [cytosol] + Manganese [periplasm] → ADP [cytosol] + H+ [cytosol] + Manganese [cytosol] + Phosphate [cytosol]
   Genes: sitA [ECED1_1296] and sitB [ECED1_1295] and sitC [ECED1_1294] and ECED1_1557

108. Nickle (Ni+2) ABC transporter (periplasm), EC 3.6.3.24
   ATP [cytosol] + H2O [cytosol] + Nickel [cytosol] → ADP [cytosol] + H+ [cytosol] + Nickel [periplasm] + Phosphate [cytosol]
   Genes: zntA [ECED1_4142]

109. Nickel (+2) transport in via permease (no H+)
   Nickel [periplasm] → Nickel [cytosol]
   Genes: corA [ECED1_4501]

110. Nickle (Ni+2) transport out via proton antiport (periplasm)
   H+ [periplasm] + Nickel [cytosol] → H+ [cytosol] + Nickel [periplasm]
   Genes: fieF [ECED1_4617] or zitB [ECED1_0713]

111. Nickel transport via ABC system (uptake, periplasm), EC 3.6.3.24
   ATP [cytosol] + H2O [cytosol] + Nickel [periplasm] → ADP [cytosol] + H+ [cytosol] + Nickel [cytosol] + Phosphate [cytosol]
   Genes: (nikA [ECED1_4149] and nikB [ECED1_4150] and nikC [ECED1_4151] and nikD [ECED1_4152] and nikE [ECED1_4153]) or mgtA [ECED1_5097]

112. Nitrite transport in via proton symport, reversible (periplasm)
   H+ [periplasm] + Nitrite [periplasm] ⇌ H+ [cytosol] + Nitrite [cytosol]
   Genes: nirC [ECED1_4031] or narK [ECED1_1373]

113. Nitrate transport in via nitrite antiport (periplasm)
   Nitrite [cytosol] + Nitrate [periplasm] → Nitrite [periplasm] + Nitrate [cytosol]
   Genes: narK [ECED1_1373]

114. Zinc (Zn+2) ABC transporter, efflux (periplasm), EC 3.6.3.5
   ATP [cytosol] + H2O [cytosol] + Zinc [cytosol] → ADP [cytosol] + H+ [cytosol] + Phosphate [cytosol] + Zinc [periplasm]
   Genes: zntA [ECED1_4142]

115. Zinc transport in via permease (no H+)
   Zinc [periplasm] → Zinc [cytosol]
   Genes: ygiE [ECED1_3708]

116. Zinc (Zn+2) transport out via proton antiport (periplasm)
   H+ [periplasm] + Zinc [cytosol] → H+ [cytosol] + Zinc [periplasm]
   Genes: fieF [ECED1_4617] or zitB [ECED1_0713]

117. Zinc (Zn+2) transport via ABC system (periplasm), EC 3.6.3.5
   ATP [cytosol] + H2O [cytosol] + Zinc [periplasm] → ADP [cytosol] + H+ [cytosol] + Phosphate [cytosol] + Zinc [cytosol]
   Genes: znuA [ECED1_2062] and znuB [ECED1_2064] and znuC [ECED1_2063]